L-leucine biosynthesis in Streptosporangium roseum (strain ATCC 12428 / DSM 43021 / JCM 3005 / KCTC 9067 / NCIMB 10171 / NRRL 2505 / NI 9100)

Class: Amino-acid biosynthesis

Sub-pathway: L-leucine from 3-methyl-2-oxobutanoate
Step 1 of 4: 2-isopropylmalate synthase, gene leuA (Sros_3794), UniProt D2ATJ4, EC 2.3.3.13
  3-methyl-2-oxobutanoate + acetyl-CoA + H2O = (2S)-2-isopropylmalate + CoA + H(+) [RHEA:21524]
  Cofactors: Mg(2+)
  Location: Cytoplasm
  Evidence for the pathway: by sequence model
